sanggenone C
Sus scrofa, Comparative Toxicogenomics Database, MeSH C477157

Interactions in context:
- sanggenone C binds to and results in decreased activity of PNLIP protein (PMID 30032067)
- sanggenone C inhibits the reaction [PNLIP protein results in increased hydrolysis of 4-methylumbelliferyl oleate] (PMID 30032067)
